Category: STKR
Organism: Homo sapiens
Source: kinase.com, family

Members (12):
- ACVR1, ACVR1B, ACVR1C, ACVR2A, ACVR2B, ACVRL1, AMHR2, BMPR1A, BMPR1B, BMPR2, TGFBR1, TGFBR2